Type: protein
Organism: Homo sapiens

Targets:
1. [this protein] up-regulates the activity of PHF2 by binding. PMID 21532585
2. [this protein] increases the expression of GATA3 by transcriptional regulation (indirect). PMID 29326336
3. [this protein] increases the expression of MYB by transcriptional regulation (indirect). PMID 29326336
4. [this protein] increases the expression of MYC by transcriptional regulation (indirect). PMID 29326336
5. [this protein] increases the expression of RUNX1 by transcriptional regulation (indirect). PMID 29326336
6. [this protein] increases the expression of TAL1 by transcriptional regulation (indirect). PMID 29326336

Regulator: ARID5B
Identifier: Q14865
Protein name: AT-rich interactive domain-containing protein 5B